COX8A (Homo sapiens): relations recorded in Recon X
The pairs below are inferred automatically from reactions and complexes. Any citations are for those, not for the pair itself.

COX8A catalyses a step that follows the step catalysed by ALDH1B1 [PMID 10453733, 10869362, 11047755, 12241082]; ALDH2 [PMID 10453733, 10869362, 11047755, 12241082]; ALDH3A2 [PMID 10453733, 10869362, 11047755, 12241082]; ALDH7A1 [PMID 10453733, 10869362, 11047755, 12241082]; ALDH9A1 [PMID 10453733, 10869362, 11047755, 12241082]; CYB5D1 [PMID 10869362, 12241082, 18831974]; SUOX [PMID 10869362, 12241082, 14729666]; VNN1 [PMID 10453733, 10869362, 11047755, 12241082]; VNN2 [PMID 10453733, 10869362, 11047755, 12241082]; VNN3P [PMID 10453733, 10869362, 11047755, 12241082].
COX8A catalyses a step that precedes the step catalysed by ALDH1B1 [PMID 10453733, 10869362, 11047755, 12241082]; ALDH2 [PMID 10453733, 10869362, 11047755, 12241082]; ALDH3A2 [PMID 10453733, 10869362, 11047755, 12241082]; ALDH7A1 [PMID 10453733, 10869362, 11047755, 12241082]; ALDH9A1 [PMID 10453733, 10869362, 11047755, 12241082]; CYB5D1 [PMID 10869362, 12241082, 18831974]; SOD2 [PMID 9376114, 10869362, 12241082, 12649272]; SUOX [PMID 10869362, 12241082, 14729666]; VNN1 [PMID 10453733, 10869362, 11047755, 12241082]; VNN2 [PMID 10453733, 10869362, 11047755, 12241082]; VNN3P [PMID 10453733, 10869362, 11047755, 12241082].
COX8A controls consumption of ferrocytochrome c [PMID 10869362, 12241082].
COX8A controls production of ferricytochrome c [PMID 10869362, 12241082]; superoxide [PMID 10869362, 12241082].
COX8A is in a complex with COX4I1 [PMID 14681455, 30030361, 30030519]; COX4I2; COX5A [PMID 14681455, 30030361, 30030519]; COX5B [PMID 14681455, 30030361, 30030519]; COX6A1 [PMID 14681455, 30030361, 30030519]; COX6A2; COX6B1 [PMID 14681455, 30030361, 30030519]; COX6B2; COX6C [PMID 14681455, 30030361, 30030519]; COX7A1; COX7A2 [PMID 14681455, 30030361, 30030519]; COX7A2L; COX7B [PMID 14681455, 30030361, 30030519]; COX7B2; COX7C [PMID 14681455, 30030361, 30030519]; COX8C.